Organism: Clostridium sp. L2-50
Source: RegPrecise 3
Regulator type: RNA regulatory element
Size: 1 genes in 1 operons
Method: comparative genomics reconstruction; positions are relative to the first gene's start codon

Regulated operons:
- rplS. Element: ATCGATGGTCCTCTG... at -63 (score 32.4). Genes: rplS (CLOL250_00256): LSU ribosomal protein L19p.

Regulon: L19_leader regulon
Biological process: Ribosome biogenesis
Regulator family: RF00556
Regulog: L19_leader - Clostridiaceae
